DTL (Homo sapiens): relations recorded in Comparative Toxicogenomics Database
This database curates links between chemicals and genes. Its gene-to-gene pairs are inferred by rule, often only because both genes are linked to the same chemical, so the cited papers may not show a direct effect.

DTL has its expression controlled by NOG [PMID 27188386]; PIK3CA [PMID 20453058].
DTL is affected by (-)-demecolcine [PMID 23649840]; 17alpha-ethynylestradiol [PMID 18936297, 23129252]; 17beta-estradiol [PMID 16474171, 20106945]; 2,3,7,8-tetrachlorodibenzodioxine [PMID 21632981, 21802500, 22574217, 26159488, 26377647, 32109520 and 1 more]; 2-methylcholine [PMID 21179406]; 2-palmitoylglycerol [PMID 37199045]; 4,4'-sulfonyldiphenol [PMID 30616060]; Arsenic Trioxide [PMID 28318385]; Copper [PMID 20971185]; Dasatinib [PMID 20579391]; FR900359 [PMID 37730182]; Lactic Acid [PMID 30851411]; Lasiocarpine [PMID 32234424]; Vincristine [PMID 23649840]; acrylamide [PMID 32763439]; aflatoxin B1 [PMID 20106945, 22100608]; all-trans-retinoic acid [PMID 33167477]; atrazine [PMID 22378314]; azathioprine [PMID 22623647]; bazedoxifene [PMID 19914376]; benzo[a]pyrene [PMID 20064835, 20713471, 21802500, 32234424]; benzo[a]pyrene diol epoxide I [PMID 20382639, 26238291]; bisphenol A [PMID 16474171, 21786754, 25181051, 29275510, 30903817, 32145629]; cadmium atom [PMID 24376830]; cadmium dichloride [PMID 26472689].
DTL is affected by caffeine [PMID 35688186]; calcitriol [PMID 21592394]; carbamazepine [PMID 25979313]; cisplatin [PMID 27594783]; coumarin [PMID 35688186]; cyclosporin A [PMID 20106945, 21632981, 25562108]; dioxygen [PMID 26516004]; dorsomorphin [PMID 27188386]; doxorubicin [PMID 29803840, 30031762]; endosulfan [PMID 26159488]; erastin [PMID 35234341]; ethyl methanesulfonate [PMID 23649840]; genistein [PMID 16474171]; hexadecanoic acid [PMID 28073184]; lead(0) [PMID 28903495]; lipopolysaccharide [PMID 28070326]; lucanthone [PMID 21148553]; methamphetamine [PMID 25290377]; methyl methanesulfonate [PMID 23649840]; nickel atom [PMID 25583101]; niclosamide [PMID 36318118]; paracetamol [PMID 22230336, 26690555, 33387578]; phenylmercury acetate [PMID 26272509, 27188386]; piroxicam [PMID 21858171]; polychlorobiphenyl [PMID 16474171].
DTL is affected by progesterone [PMID 21795739]; quercetin [PMID 21632981]; sodium arsenite [PMID 29301061, 34032870]; sunitinib [PMID 31533062]; testosterone [PMID 21592394]; thapsigargin [PMID 22378314]; triclosan [PMID 30510588]; tunicamycin [PMID 22378314, 29453283]; urethane [PMID 28818685]; valproic acid [PMID 23179753, 27188386, 29154799].